# DPP6
Type: protein
Organism: Homo sapiens
Identifier: P42658
Protein name: A-type potassium channel modulatory protein DPP6

Curated causal relations that act on it:
- DNMT3A (DNA (cytosine-5)-methyltransferase 3A) represses the expression of DPP6 by transcriptional regulation.
  Evidence (PMID 23409053; Mus musculus, P-19 cell): In the absence of Dnmt3b, Dnmt3a was associated with Dpp6 gene promoter and regulated its expression and methylation in P19 cells.
- DNMT3B (DNA (cytosine-5)-methyltransferase 3B) represses the expression of DPP6 by transcriptional regulation.
  Evidence (PMID 23409053): Dnmt3b was responsible for transcriptional silencing of Dpp6 gene as depletion of Dnmt3b resulted in increased mRNA and protein expression of Dpp6.
  Evidence (PMID 23409053; Mus musculus, P-19 cell): In the absence of Dnmt3b, Dnmt3a was associated with Dpp6 gene promoter and regulated its expression and methylation in P19 cells.